# C1c-C1c:C1c+*-*+O1a:C1b+C8y-C1b+C8y
KEGG reaction class RC02122 (atom-type changes at the reaction centre, the different atoms and the matched atoms)

## Substrate-product pairs
1,2-Bis(3,4-dimethoxyphenyl)propane-1,3-diol / 1-(3,4-Dimethoxyphenyl)ethane-1,2-diol

## Reactions
1,2-Bis(3,4-dimethoxyphenyl)propane-1,3-diol + Hydrogen peroxide <=> Veratraldehyde + 1-(3,4-Dimethoxyphenyl)ethane-1,2-diol + H2O (R04461)
